Perspectives on Challenges in Cannabis Drug Delivery Systems: Where Are We?
Perspectives on Challenges in Cannabis Drug Delivery Systems: Where Are We?. Manikandan Palrasu, et al. Med Cannabis Cannabinoids. 2022 Jan-Dec;5(1):102-119. PMC9710325, F1

The endocannabinoid system regulates a battery of signaling pathways involved in neurological stimulation and growth, inflammation and immune response, control of cell fate, growth differentiation, and apoptosis. (1) Cannabinoids interact with the CB1 receptor to block voltage sensitive Ca2+ channels and activate K+ channels, resulting in neurotransmitter release and effects on learning, locomotion, and memory. (2.A–D) Cannabinoids interact with cannabinoid receptors and modulate several signaling pathways that control cell growth, differentiation, survival, and apoptosis. These pathways include: (2.A) activation of mitogen-activated protein kinases (MAPKs) such as the extracellular-signal-regulated kinase (ERK) and the stress-activated kinases JUN amino-terminal kinase (JNK) and p38 MAPK; (2.B) activation of phosphatidylinositol 3-kinase (PI3K)-a serine/threonine kinase (AKT)-the mammalian target of rapamycin (mTOR) survival pathway; (2.C) activation of p42/p44 MAPKs by inhibiting adenylyl cyclase (AC) and activating protein kinase C (PKC), which control neuronal growth, inflammation, and apoptosis; and (2.D) cannabinoids also promote survival by activating AKT by blocking ceramide induced AKT inhibition.
